Type: protein
Organism: Homo sapiens

Curated causal relations that act on it:
FLI1 (Friend leukemia integration 1 transcription factor) increases the expression of [this protein] by transcriptional regulation (indirect).
  Evidence (PMID 15466856; Homo sapiens, MEG-01 cell): Both Fli-1 and GATA-1 are required for formation of an active transcriptional complex on the C-MPL and GPIX promoters in vivo.

GATA1 (Erythroid transcription factor) increases the expression of [this protein] by transcriptional regulation (indirect).
  Evidence (PMID 15466856; Homo sapiens, MEG-01 cell): Both Fli-1 and GATA-1 are required for formation of an active transcriptional complex on the C-MPL and GPIX promoters in vivo.

Regulated entity: GP9
Identifier: P14770
Protein name: Platelet glycoprotein IX